# Drug-Induced Acute Liver Injury
Organism: Homo sapiens
Source: DisGeNet, disease

Members (197):
1. ABCB1, ABCC1, ABCC2, ADAM8, ADIPOQ, AHR, AIFM1, ALB, ALDOB, AMBP, ANXA2, APOA1, APOE, APOH, ARG1, ARNT, ATG5, ATOH8, ATP6V1D, BAX, BDH1, BTD, C3, CADPS2, CAT, CCDC80, CCL2, CCR2, CDC25B, CDS1, CELA1, CHRM3, CLU, COL14A1, COL3A1, CP, CSF3, CTNNB1, CTSE, CXCL1, CXCL10, CYP1A2, CYP2A6, CYP2B6, CYP2C19, CYP2C9, CYP2E1, CYP3A4, CYP8B1, DGAT2
2. DHFR, DHRS7, DNAJB9, DNAJC12, DSC2, ECHDC1, EDEM1, EIF2AK1, ENO1, EPHX1, ERLEC1, F2RL3, FADS1, FADS2, FASN, FCMR, FGA, FLT1, FMO3, GADD45A, GC, GCLC, GGH, GOT1, GPT, GSN, GSR, GSTM1, GSTM2, GSTM3, GSTM4, GSTP1, GSTT1, HACL1, HADHA, HAO2, HAVCR1, HLA-A, HLA-B, HLA-DQB1, HLA-DRB1, HMGB1, HMOX1, HPD, HPX, HRH2, IFNA2, IFNG, IGF1, IL11
3. IL17A, IL18, IL1A, IL1B, IL1R2, IL22, IL4, IL6, ITPR1, KNG1, KRT18, LBP, LCN2, LGALS3, LRAT, LTF, MAP1LC3B, MAP3K5, MDH1, MED1, MIR17HG, MIR22HG, MMP2, MST1R, MTHFR, NAT2, NFE2L2, NFXL1, NOX4, NR1H3, NR1H4, NR1I2, NR1I3, NREP, PAN2, PCOLCE, PCYT1A, PDK4, PEX11A, PLAT, PLG, PNP, POLG, PON1, PPARA, PPTC7, PRKDC, PTF1A, PTGS2, PZP
4. RBP1, RDH13, REEP5, RGN, RIPK3, S100A11, SELENBP1, SERPINA6, SERPING1, SESN2, SGF29, SLC10A7, SLC13A4, SLC22A8, SLC25A29, SLPI, SNX18, SOD1, SOD2, SOD3, SORD, SORL1, SPIN2A, SPP1, SRP72, SULT1C3, SULT1E1, SULT2B1, TAGLN2, TALDO1, TBXA2R, TCTN1, TF, TGFBR1, TMED7, TMEM117, TMEM164, TMEM38B, TNF, TTR, UBA5, UGT1A9, UNC93B1, VIM, VWF, WASL, ZDHHC23